cyp11a2 (ZFIN:ZDB-GENE-130911-1)
Organism: Danio rerio
Type: Gene Ontology causal activity model

Annotated activities:
- cyp11a1.2 acts causally upstream of or within steroid biosynthetic process [PMID 23671259]
- cyp11a1.2 acts causally upstream of or within cortisol biosynthetic process [PMID 23671259]